glutathione-sulfite (cpd27114) in ModelSEED biochemistry

formula C10H15N3O9S2, charge -2, mass 387.0; SMILES [NH3+][C@@H](CCC(=O)N[C@@H](CSS(=O)(=O)[O-])C(=O)NCC(=O)[O-])C(=O)[O-]; InChIKey WVRBCFLALSFRAF-WDSKDSINSA-L

Synonyms: S-sulfoglutathione; GSSO3-

MetaCyc GLUTATHIONE-SULFITE

Consumed in:
- AMP + H+ + glutathione-sulfite => GSH + APS (rxn20666)
- glutathione-sulfite + Reduced-ferredoxins <=> S-Sulfanylglutathione + Oxidized-ferredoxins (rxn20667)